MNXR163874: S-adenosyl-L-methionine:cytidine 5'-{[hydroxy(2-hydroxyethyl)phosphonoyl]phosphate} C-methyltransferase

Reaction: S-adenosyl-L-homocysteine (MNXM1102167) + 5'-deoxyadenosine (MNXM1103313) + L-methionine (MNXM738804) + cytidine 5'-({hydroxy[(S)-2-hydroxypropyl]phosphonoyl}phosphate) (MNXM746898) + Acceptor (MNXM8975) = Reduced acceptor (MNXM1102419) + 2 S-adenosyl-L-methionine (MNXM1363767) + cytidine 5'-{[hydroxy(2-hydroxyethyl)phosphonoyl]phosphate} (MNXM746897)
Not balanced or not checked.
Compounds:
- S-adenosyl-L-homocysteine (MNXM1102167; chebi:57856), C14H20N6O5S, charge 0, SMILES NC1=NC=NC2=C1N=CN2[C@@H]1O[C@H](CSCC[C@H]([NH3+])C(=O)[O-])[C@@H](O)[C@H]1O
- 5'-deoxyadenosine (MNXM1103313; chebi:17319), C10H13N5O3, charge 0, SMILES C[C@H]1O[C@@H](N2C=NC3=C2N=CN=C3N)[C@H](O)[C@@H]1O
- L-methionine (MNXM738804; chebi:57844), C5H11NO2S, charge 0, SMILES CSCC[C@H]([NH3+])C(=O)[O-]
- cytidine 5'-({hydroxy[(S)-2-hydroxypropyl]phosphonoyl}phosphate) (MNXM746898; chebi:142877), C12H19N3O11P2, charge -2, SMILES C[C@H](O)CP(=O)([O-])OP(=O)([O-])OC[C@H]1O[C@@H](N2C=CC(N)=NC2=O)[C@H](O)[C@@H]1O
- Acceptor (MNXM8975; keggC:C00028)
- Reduced acceptor (MNXM1102419; keggC:C00030)
- S-adenosyl-L-methionine (MNXM1363767; chebi:59789), C15H23N6O5S, charge 1, SMILES C[S+](CC[C@H]([NH3+])C(=O)[O-])C[C@H]1O[C@@H](N2C=NC3=C2N=CN=C3N)[C@H](O)[C@@H]1O
- cytidine 5'-{[hydroxy(2-hydroxyethyl)phosphonoyl]phosphate} (MNXM746897; chebi:142876), C11H17N3O11P2, charge -2, SMILES NC1=NC(=O)N([C@@H]2O[C@H](COP(=O)([O-])OP(=O)([O-])CCO)[C@@H](O)[C@H]2O)C=C1
EC numbers: 2.1.1.308 (cytidylyl-2-hydroxyethylphosphonate methyltransferase)

The same reaction in each source database:
- KEGG R12497 (S-adenosyl-L-methionine:cytidine 5'-{[hydroxy(2-hydroxyethyl)phosphonoyl]phosphate} C-methyltransferase): 2 S-Adenosyl-L-methionine + Cytidine 5'-{[hydroxy(2-hydroxyethyl)phosphonoyl]phosphate} + Reduced acceptor <=> S-Adenosyl-L-homocysteine + 5'-Deoxyadenosine + L-Methionine + Cytidine 5'-({hydroxy[(S)-2-hydroxypropyl]phosphonoyl}phosphate) + Acceptor
